MNXR130396: ADP-ribosyl cyclase/cyclic ADP-ribose hydrolase

Reaction: ADP-beta-D-ribose (MNXM1104545) + Thionicotinamide (MNXM169228) = Thionicotinamide adenine dinucleotide (MNXM169229) + H2O (WATER)
Mass and charge balanced.
EC numbers: 3.2.2.6 (ADP-ribosyl cyclase/cyclic ADP-ribose hydrolase)

The same reaction in each source database:
- SABIO-RK 11301: H2O + Thionicotinamide adenine dinucleotide = ADPribose + Thionicotinamide
